A KEGG ortholog group

## Pathways
Viral genome structure (map03230)
Virion - Ebolavirus, Lyssavirus and Morbillivirus (map03265)
Measles (map05162)

## Networks
Measles virus (MV) (nt06169)
TCR/BCR signaling (nt06537)
MV F/H to CD28-PI3K signaling pathway (N00684)

## Functional classification
KEGG Orthology (KO) > Brite Hierarchies > Viral protein families > Viral proteins
KEGG Orthology (KO) > Brite Hierarchies > Viral protein families > Viral fusion proteins
Viral proteins > -ssRNA viruses > Measles virus
Viral fusion proteins > Class I fusion proteins > Paramyxoviridae
Virus entry [br03220.html] > Viral entry protein - human receptor protein interactions

The ortholog described above: Morbillivirus fusion glycoprotein F0
KEGG ortholog K19379
Symbol: F

## References
Watanabe S et al. Measles virus mutants possessing the fusion protein with enhanced fusion activity spread effectively in neuronal cells, but not in other cells, without causing strong cytopathology. J Virol 89:2710-7 (2015) doi:10.1128/JVI.03346-14
Jurgens EM et al. Measles fusion machinery is dysregulated in neuropathogenic variants. MBio 6:e02528-14 (2015) doi:10.1128/mBio.02528-14
